Causal activity model. Organism: Saccharomyces cerevisiae S288C.

1. formate-tetrahydrofolate ligase activity, enabled by ADE3 [GO_REF:0000123]
   10-formyltetrahydrofolyl-(Glu)n polyanion + hydrogenphosphate + ADP(3-) => formate + ATP(4-) + tetrahydrofolate [GO_REF:0000123]
   occurs in: cytoplasm [GO_REF:0000123]
   part of: folic acid metabolic process [GO_REF:0000123]
   provides input for step 8 (ADE3 methenyltetrahydrofolate cyclohydrolase activity) [GO_REF:0000123]; step 7 (MIS1 methenyltetrahydrofolate cyclohydrolase activity) [GO_REF:0000123]

2. formate-tetrahydrofolate ligase activity, enabled by MIS1 [GO_REF:0000123]
   10-formyltetrahydrofolyl-(Glu)n polyanion + ADP(3-) + hydrogenphosphate => tetrahydrofolate + formate + ATP(4-) [GO_REF:0000123]
   occurs in: cytoplasm [GO_REF:0000123]
   part of: folic acid metabolic process [GO_REF:0000123]
   provides input for step 8 (ADE3 methenyltetrahydrofolate cyclohydrolase activity) [GO_REF:0000123]; step 7 (MIS1 methenyltetrahydrofolate cyclohydrolase activity) [GO_REF:0000123]

3. dihydrofolate reductase activity, enabled by DFR1 [GO_REF:0000123]
   hydron + dihydrofolate(2-) + NADPH(4-) => NADP(3-) + tetrahydrofolate [GO_REF:0000123]
   occurs in: cytosol [GO_REF:0000123]
   part of: folic acid metabolic process [GO_REF:0000123]
   provides input for step 1 (ADE3 formate-tetrahydrofolate ligase activity) [GO_REF:0000123]; step 2 (MIS1 formate-tetrahydrofolate ligase activity) [GO_REF:0000123]

4. glycine hydroxymethyltransferase activity, enabled by SHM2 [GO_REF:0000123]
   L-serine zwitterion + tetrahydrofolate => 5,10-methylenetetrahydrofolic acid + water + glycine zwitterion [GO_REF:0000123]
   occurs in: cytosol [GO_REF:0000123]
   part of: folic acid metabolic process [GO_REF:0000123]
   provides input for step 13 (MET12 methylenetetrahydrofolate reductase [NAD(P)H] activity) [GO_REF:0000123]; step 11 (MET13 methylenetetrahydrofolate reductase [NAD(P)H] activity) [GO_REF:0000123]

5. glycine hydroxymethyltransferase activity, enabled by SHM1 [GO_REF:0000123]
   L-serine zwitterion + tetrahydrofolate => water + 5,10-methylenetetrahydrofolic acid + glycine zwitterion [GO_REF:0000123]
   occurs in: cytosol [GO_REF:0000123]
   part of: folic acid metabolic process [GO_REF:0000123]

6. glycine dehydrogenase (decarboxylating) activity, enabled by CPX-1268 [GO_REF:0000123]
   glycine zwitterion + NAD(1-) + tetrahydrofolate => carbon dioxide + 5,10-methylenetetrahydrofolic acid + ammonium + NADH(2-) [GO_REF:0000123]
   occurs in: mitochondrion [GO_REF:0000123]
   part of: folic acid metabolic process [GO_REF:0000123]

7. methenyltetrahydrofolate cyclohydrolase activity, enabled by MIS1 [GO_REF:0000123]
   5,10-methylenetetrahydrofolic acid + water => 10-formyltetrahydrofolyl-(Glu)n polyanion + hydron [GO_REF:0000123]
   occurs in: cytoplasm [GO_REF:0000123]
   part of: folic acid metabolic process [GO_REF:0000123]
   provides input for step 10 (ADE3 methylenetetrahydrofolate dehydrogenase (NADP+) activity) [GO_REF:0000123]; step 9 (MIS1 methylenetetrahydrofolate dehydrogenase (NADP+) activity) [GO_REF:0000123]

8. methenyltetrahydrofolate cyclohydrolase activity, enabled by ADE3 [GO_REF:0000123]
   water + 5,10-methylenetetrahydrofolic acid => 10-formyltetrahydrofolyl-(Glu)n polyanion + hydron [GO_REF:0000123]
   occurs in: cytoplasm [GO_REF:0000123]
   part of: folic acid metabolic process [GO_REF:0000123]
   provides input for step 10 (ADE3 methylenetetrahydrofolate dehydrogenase (NADP+) activity) [GO_REF:0000123]; step 9 (MIS1 methylenetetrahydrofolate dehydrogenase (NADP+) activity) [GO_REF:0000123]

9. methylenetetrahydrofolate dehydrogenase (NADP+) activity, enabled by MIS1 [GO_REF:0000123]
   5,10-methylenetetrahydrofolic acid + NADP(3-) => 5,10-methylenetetrahydrofolic acid + NADPH(4-) [GO_REF:0000123]
   occurs in: cytosol [GO_REF:0000123]
   part of: folic acid metabolic process [GO_REF:0000123]
   provides input for step 14 (MTD1 methylenetetrahydrofolate dehydrogenase (NAD+) activity) [GO_REF:0000123]; step 13 (MET12 methylenetetrahydrofolate reductase [NAD(P)H] activity) [GO_REF:0000123]; step 12 (CDC21 thymidylate synthase activity) [GO_REF:0000123]; step 11 (MET13 methylenetetrahydrofolate reductase [NAD(P)H] activity) [GO_REF:0000123]

10. methylenetetrahydrofolate dehydrogenase (NADP+) activity, enabled by ADE3 [GO_REF:0000123]
   5,10-methylenetetrahydrofolic acid + NADP(3-) => 5,10-methylenetetrahydrofolic acid + NADPH(4-) [GO_REF:0000123]
   occurs in: cytosol [GO_REF:0000123]
   part of: folic acid metabolic process [GO_REF:0000123]
   provides input for step 14 (MTD1 methylenetetrahydrofolate dehydrogenase (NAD+) activity) [GO_REF:0000123]; step 13 (MET12 methylenetetrahydrofolate reductase [NAD(P)H] activity) [GO_REF:0000123]; step 12 (CDC21 thymidylate synthase activity) [GO_REF:0000123]; step 11 (MET13 methylenetetrahydrofolate reductase [NAD(P)H] activity) [GO_REF:0000123]

11. methylenetetrahydrofolate reductase [NAD(P)H] activity, enabled by MET13 [GO_REF:0000123]
   5,10-methylenetetrahydrofolic acid + hydron + NADH(2-) => NAD(1-) + 5-methyltetrahydrofolate [GO_REF:0000123]
   occurs in: cytosol [GO_REF:0000123]
   part of: folic acid metabolic process [GO_REF:0000123]

12. thymidylate synthase activity, enabled by CDC21 [GO_REF:0000123]
   5,10-methylenetetrahydrofolic acid + dUMP(2-) => dihydrofolate(2-) + dTMP(2-) [GO_REF:0000123]
   occurs in: cytosol [GO_REF:0000123]
   part of: folic acid metabolic process [GO_REF:0000123]
   provides input for step 3 (DFR1 dihydrofolate reductase activity) [GO_REF:0000123]

13. methylenetetrahydrofolate reductase [NAD(P)H] activity, enabled by MET12 [GO_REF:0000123]
   hydron + 5,10-methylenetetrahydrofolic acid + NADH(2-) => NAD(1-) + 5-methyltetrahydrofolate [GO_REF:0000123]
   occurs in: cytosol [GO_REF:0000123]
   part of: folic acid metabolic process [GO_REF:0000123]

14. methylenetetrahydrofolate dehydrogenase (NAD+) activity, enabled by MTD1 [GO_REF:0000123]
   5,10-methylenetetrahydrofolic acid + NAD(1-) => 5,10-methylenetetrahydrofolic acid + NADH(2-) [GO_REF:0000123]
   occurs in: cytosol [GO_REF:0000123]
   part of: folic acid metabolic process [GO_REF:0000123]

Gene products: ADE3, CDC21, CPX-1268, DFR1, MET12, MET13, MIS1, MTD1, SHM1, SHM2

Model: folate interconversions